Ortholog: trans-2,3-dihydro-3-hydroxyanthranilate isomerase
KEGG ortholog K06998
Symbol: phzF
EC: 5.3.3.17

## Reactions catalysed
- (5S,6S)-6-Amino-5-hydroxycyclohexa-1,3-diene-1-carboxylate <=> (1R,6S)-6-Amino-5-oxocyclohex-2-ene-1-carboxylate (R09707)

## Pathways
- Phenazine biosynthesis (map00405)
- Metabolic pathways (map01100)
- Biosynthesis of secondary metabolites (map01110)
- Quorum sensing (map02024)

## Modules
- Pyocyanine biosynthesis, chorismate => pyocyanine (M00835)

## Functional classification
- Enzymes > 5. Isomerases > 5.3  Intramolecular oxidoreductases > 5.3.3  Transposing C=C bonds > 5.3.3.17  trans-2,3-dihydro-3-hydroxyanthranilate isomerase

## Genes in model organisms
- Pseudomonas aeruginosa PAO1: phzF2, phzF1
- Synechocystis sp. PCC 6803: slr1019

## Cross-references
- COG: COG0384

## References
- Blankenfeldt W et al. Structure and function of the phenazine biosynthetic protein PhzF from Pseudomonas fluorescens. Proc Natl Acad Sci U S A 101:16431-6 (2004) doi:10.1073/pnas.0407371101
